Organism: Neisseria gonorrhoeae (strain NCCP11945)

Sub-pathway: pyruvate from D-glyceraldehyde 3-phosphate
Step 2 of 5: Phosphoglycerate kinase, gene pgk (NGK_2334), UniProt B4RPR1, EC 2.7.2.3
  (2R)-3-phosphoglycerate + ATP = (2R)-3-phospho-glyceroyl phosphate + ADP [RHEA:14801]
  Location: Cytoplasm
  Evidence for the pathway: by sequence model
Step 3 of 5: 2,3-bisphosphoglycerate-dependent phosphoglycerate mutase, gene gpmA (NGK_0248), UniProt B4RIY7, EC 5.4.2.11
  (2R)-2-phosphoglycerate = (2R)-3-phosphoglycerate [RHEA:15901]
  Function: Catalyzes the interconversion of 2-phosphoglycerate and 3-phosphoglycerate.
  Evidence for the pathway: by sequence model
Step 4 of 5: Enolase, gene eno (NGK_1298), UniProt B4RMD8, EC 4.2.1.11
  (2R)-2-phosphoglycerate = phosphoenolpyruvate + H2O [RHEA:10164]
  Cofactors: Mg(2+)
  Location: Cytoplasm. Secreted. Cell surface
  Evidence for the pathway: by sequence model

Pathway: glycolysis (carbohydrate degradation) in Neisseria gonorrhoeae (strain NCCP11945).
